Organism: Homo sapiens
Category: Drug Action

Compounds and other labels in the diagram:
Vinorelbine

Pathway: Vinorelbine Drug Metabolism Action Pathway (SMP0142819, PW144487)